Caption: Synthesis Pathway of A7 adapted from reference.120
Paper: PROTACs in cancer therapy: targeted degradation of GPX4, PARP and epigenetic regulators. Sunny Periyasamy, et al. J Enzyme Inhib Med Chem. 2026 Mar 26;41(1). PMC13084866, S8
Pathway figure: Synthesis Pathway of A7 adapted from reference
